IlvY regulon
Yersinia pestis KIM, RegPrecise 3

Biological process: Branched-chain amino acid biosynthesis
Effector: 2-Acetolactate
Regulator family: LysR
Regulator locus tag: y0344
Regulog: IlvY - Enterobacteriales
Regulator type: Transcription factor
Regulation mode: repressor (activator)
Size: 2 genes in 2 operons
Method: comparative genomics reconstruction; positions are relative to the first gene's start codon

Regulated operons:
Operon ilvY
  Sites: ATTGCGGAAATTGATAT at -100 (score 4.7); ATTGCAGTTTCTGCAAT at -69 (score 5.1)
  ilvY (y0344): transcriptional activator IlvY
Operon ilvC
  Sites: ATTGCAGAAACTGCAAT at -230 (score 5.1); ATATCAATTTCCGCAAT at -199 (score 4.7)
  ilvC (y0345): ketol-acid reductoisomerase
